Organism: Clostridium beijerincki NCIMB 8052
Source: RegPrecise 3
Regulator type: Transcription factor
Regulation mode: repressor
Size: 3 genes in 2 operons
Method: comparative genomics reconstruction; positions are relative to the first gene's start codon

Regulated operons:
Operon CAC3455
  Site: TAGTCAAC-(16)-GTTGACAA at -84 (score 8.4)
  CAC3455 (Cbei_1756): Iron-sulfur binding protein, hypothetical
Operon bioB-bioY2
  Site: TTGTTAAC-(16)-GTTGACAA at -96 (score 9)
  bioB (Cbei_1914): Biotin synthase (EC 2.8.1.6)
  bioY2 (Cbei_1913): Substrate-specific component BioY of biotin ECF transporter

Regulon: BirA regulon
Biological process: Biotin biosynthesis
Effector: Biotin
Regulator family: BirA
Regulator locus tag: Cbei_1015
Regulog: BirA - Clostridia-1
